PEX13: pathway-derived functional interactions
Reactome functional interaction network. Organism: Homo sapiens.

PEX13 is acted on by [expression control] SRF.
PEX13 is functionally linked, without direction, to [same complex, shared input] ACAA1, ACOT2, ACOT4, ACOT8, ACOX1, ACOX2, ACOX3, AGPS, AGXT, AMACR, BAAT, CAT, CRAT, CROT, DAO, DDO, DECR2, DHRS4, ECH1, ECI2, EHHADH, EPHX2, GNPAT, GSTK1, HACL1, HAO1, HAO2, HMGCL, HSD17B4, IDE, IDH1, LONP2, MLYCD, MPV17, NOS2, NUDT19, NUDT7, PAOX, PECR, PEX1, PEX19, PEX26, PEX3, PEX5, PEX6, PEX7, PHYH, PIPOX, RPS27A, SCP2, SLC27A2, TYSND1, UBA52, UBB, UBC, UBE2D1, UBE2D2, UBE2D3, ZFAND6.
PEX13 is functionally linked, without direction, to [same complex] PEX10, PEX12, PEX14, PEX2.